# Gout or Kelley-Seegmiller Syndrome (SMP0000365, PW000077)

Organism: Homo sapiens
Category: Metabolite Pathway / Disease

## Reactions and transport
1. Adenosine monophosphate + Adenosine triphosphate => 2 Adenosine diphosphate; enzyme: Adenylate kinase isoenzyme 1 (AK1); in Cytoplasm
2. Adenosine triphosphate + Guanosine diphosphate <=> Adenosine diphosphate + Guanosine triphosphate; enzyme: Nucleoside diphosphate kinase 6 (NME6); EC 2.7.4.6; in Cytoplasm
3. Guanosine triphosphate + Water => Guanosine diphosphate + Phosphate; enzyme: Ectonucleoside triphosphate diphosphohydrolase 8 (ENTPD8); EC 3.6.1.5; in Cell Membrane
4. Water + Diguanosine tetraphosphate => Guanosine monophosphate + Guanosine triphosphate; enzyme: Bis(5'-nucleosyl)-tetraphosphatase [asymmetrical] (NUDT2); EC 3.6.1.17; in Cytoplasm
5. Guanosine monophosphate + Adenosine triphosphate <=> Adenosine diphosphate + Guanosine diphosphate; enzyme: Guanylate kinase (GUK1); EC 2.7.4.8; in Cytoplasm
6. Guanosine monophosphate + Pyrophosphate <=> Phosphoribosyl pyrophosphate + Guanine; enzyme: Hypoxanthine-guanine phosphoribosyltransferase (HPRT1), Adenine phosphoribosyltransferase (APRT); EC 2.4.2.7; in Cytoplasm
7. Water + Guanine => Ammonia + Xanthine; enzyme: Guanine deaminase (GDA); EC 3.5.4.3; in Cytoplasm
8. Xanthine + Water + NAD => NADH + Uric acid; enzyme: Xanthine dehydrogenase/oxidase (XDH); in Peroxisome
9. Guanosine monophosphate + Water => Guanosine + Phosphoric acid; enzyme: Cytosolic purine 5'-nucleotidase (NT5C2); EC 3.1.3.5; in Cytoplasm
10. Guanosine + Phosphate <=> Ribose 1-phosphate + Guanine; enzyme: Purine nucleoside phosphorylase (PNP); EC 2.4.2.1; in Cytoplasm
11. Adenosine triphosphate + Water => Adenosine diphosphate + Phosphoric acid; enzyme: ATPase family AAA domain-containing protein 1 (ATAD1); EC 3.6.1.3; in Peroxisome
12. Water + Guanosine diphosphate => Phosphate + Guanosine monophosphate; enzyme: Ectonucleoside triphosphate diphosphohydrolase 5 (ENTPD5); in Endoplasmic Reticulum Membrane
13. Adenosine triphosphate => cAMP + Pyrophosphate; enzyme: Adenylate cyclase type 2 (ADCY2); EC 4.6.1.1; in Cytoplasm
14. Water + cAMP => Adenosine monophosphate; enzyme: cAMP-specific 3',5'-cyclic phosphodiesterase 4D (PDE4D); EC 3.1.4.53; in Cytoplasm
15. Adenosine monophosphate + Water <=> Inosinic acid + Ammonia; enzyme: AMP deaminase 1 (AMPD1); EC 3.5.4.6; in Cytoplasm
16. L-Aspartic acid + Inosinic acid + Guanosine triphosphate <=> Adenylsuccinic acid + Phosphate + Guanosine diphosphate; enzyme: Adenylosuccinate synthetase isozyme 2 (ADSS2); EC 6.3.4.4; in Cytoplasm
17. Adenylsuccinic acid <=> Fumaric acid + Adenosine monophosphate; enzyme: Adenylosuccinate lyase (ADSL); EC 4.3.2.2; in Cytoplasm
18. Inosinic acid + Water + NAD => NADH + Xanthylic acid; enzyme: Inosine-5'-monophosphate dehydrogenase 1 (IMPDH1); EC 1.1.1.205; in Cytoplasm
19. Xanthylic acid + Pyrophosphate <=> Phosphoribosyl pyrophosphate + Xanthine; enzyme: Hypoxanthine-guanine phosphoribosyltransferase (HPRT1); EC 2.4.2.8; in Cytoplasm
20. Adenosine triphosphate + Ammonia + Xanthylic acid => Adenosine monophosphate + Guanosine monophosphate + Pyrophosphate; enzyme: GMP synthase [glutamine-hydrolyzing] (GMPS); EC 6.3.5.2; in Cytoplasm
21. Water + Xanthylic acid => Xanthosine + Phosphate; enzyme: Cytosolic purine 5'-nucleotidase (NT5C2); EC 3.1.3.5; in Cytoplasm
22. Xanthosine + Phosphate <=> Ribose 1-phosphate + Xanthine; enzyme: Purine nucleoside phosphorylase (PNP); EC 2.4.2.1; in Cytoplasm
23. Inosinic acid + Pyrophosphate <=> Hypoxanthine + Phosphoribosyl pyrophosphate; enzyme: Hypoxanthine-guanine phosphoribosyltransferase (HPRT1); EC 2.4.2.8; in Cytoplasm
24. Hypoxanthine + Oxygen + Water => Xanthine + Hydrogen peroxide; enzyme: Xanthine dehydrogenase/oxidase (XDH); in Peroxisome
25. Inosinic acid + Ammonia + NADP <=> Guanosine monophosphate + NADPH; enzyme: GMP reductase 1 (GMPR); EC 1.7.1.7; in Cytoplasm
26. Inosinic acid + Water => Inosine + Phosphate; enzyme: Cytosolic purine 5'-nucleotidase (NT5C2); EC 3.1.3.5; in Cytoplasm
27. Inosine + Phosphate <=> Ribose 1-phosphate + Hypoxanthine; enzyme: Purine nucleoside phosphorylase (PNP); EC 2.4.2.1; in Cytoplasm
28. Inosinic acid + Water <=> Phosphoribosyl formamidocarboxamide; enzyme: Bifunctional purine biosynthesis protein PURH (ATIC); in Cytoplasm
29. Water + Guanosine triphosphate => Guanosine monophosphate + Pyrophosphate; enzyme: Inosine triphosphate pyrophosphatase (ITPA); EC 3.6.1.19; in Cytoplasm
30. Adenosine diphosphate ribose + Water => Adenosine monophosphate + D-Ribose 5-phosphate; enzyme: ADP-sugar pyrophosphatase (NUDT5); in Cytoplasm
31. Adenosine triphosphate + D-Ribose 5-phosphate <=> Adenosine monophosphate + Phosphoribosyl pyrophosphate; enzyme: Ribose-phosphate pyrophosphokinase 3 (PRPS1L1); EC 2.7.6.1; in Cytoplasm
32. Guanosine triphosphate => Guanosine 2',3'-cyclic phosphate + Pyrophosphate; enzyme: Guanylate cyclase (GUCY1B1, GUCY1A2); EC 4.6.1.2; in Cytoplasm
33. Water + Guanosine 2',3'-cyclic phosphate => Guanosine monophosphate; enzyme: cAMP and cAMP-inhibited cGMP 3',5'-cyclic phosphodiesterase 10A (PDE10A); in Cytoplasm
34. Deoxyadenosine monophosphate + Adenosine triphosphate <=> Adenosine diphosphate + dADP; enzyme: Adenylate kinase isoenzyme 1 (AK1); in Cytoplasm
35. dADP + Phosphate => Deoxyadenosine triphosphate + Water; enzyme: Ectonucleoside triphosphate diphosphohydrolase 5 (ENTPD5); in Endoplasmic Reticulum
36. Adenosine triphosphate + dADP <=> Deoxyadenosine triphosphate + Adenosine diphosphate; enzyme: Nucleoside diphosphate kinase 6 (NME6); EC 2.7.4.6; in Cytoplasm
37. dADP + Thioredoxin (TXN) + Water <=> Adenosine diphosphate + Thioredoxin (TXN); enzyme: Ribonucleoside-diphosphate reductase 1 (RRM1, RRM2); EC 1.17.4.1; in Cytosol
38. Adenosine monophosphate + Pyrophosphate <=> Phosphoribosyl pyrophosphate + Adenine; enzyme: Adenine phosphoribosyltransferase (APRT); EC 2.4.2.7; in Cytoplasm
39. Water + Adenosine => Inosine + Ammonia; enzyme: Adenosine deaminase (ADA); EC 3.5.4.4; in Cytoplasm
40. Deoxyadenosine monophosphate + Water <=> Deoxyadenosine + Phosphoric acid; enzyme: Cytosolic purine 5'-nucleotidase (NT5C2); EC 3.1.3.5; in Cytoplasm
41. Deoxyadenosine + Phosphate <=> Deoxyribose 1-phosphate + Adenine; enzyme: Purine nucleoside phosphorylase (PNP); EC 2.4.2.1; in Cytoplasm
42. Deoxyadenosine + Water <=> Deoxyinosine + Ammonia; enzyme: Adenosine deaminase (ADA); EC 3.5.4.4; in Cytoplasm
43. Deoxyinosine + Phosphate <=> Deoxyribose 1-phosphate + Hypoxanthine; enzyme: Purine nucleoside phosphorylase (PNP); EC 2.4.2.1; in Cytoplasm
44. L-Aspartic acid + 5-amino-1-(5-phospho-D-ribosyl)imidazole-4-carboxylate + Adenosine triphosphate <=> SAICAR + Adenosine diphosphate + Phosphoric acid; enzyme: Multifunctional protein ADE2 (PAICS); in Cytoplasm
45. SAICAR <=> Fumaric acid + AICAR; enzyme: Adenylosuccinate lyase (ADSL); EC 4.3.2.2; in Cytoplasm
46. AICAR + 10-Formyltetrahydrofolate <=> Tetrahydrofolic acid + Phosphoribosyl formamidocarboxamide; enzyme: Bifunctional purine biosynthesis protein PURH (ATIC); in Cytoplasm
47. AICAR + Pyrophosphate <=> 5-Aminoimidazole-4-carboxamide + Phosphoribosyl pyrophosphate; enzyme: Adenine phosphoribosyltransferase (APRT); EC 2.4.2.7; in Cytoplasm
48. 5-amino-1-(5-phospho-D-ribosyl)imidazole-4-carboxylate <=> 5-Aminoimidazole ribonucleotide + Carbon dioxide; enzyme: Multifunctional protein ADE2 (PAICS); in Cytoplasm
49. Glycine + 5-Phosphoribosylamine + Adenosine triphosphate => Adenosine diphosphate + Phosphate + Glycineamideribotide; enzyme: Trifunctional purine biosynthetic protein adenosine-3 (GART); in Cytoplasm
50. 10-Formyltetrahydrofolate + Glycineamideribotide => 5'-Phosphoribosyl-N-formylglycinamide + Tetrahydrofolic acid; enzyme: Trifunctional purine biosynthetic protein adenosine-3 (GART); in Cytoplasm
51. Water + Adenosine diphosphate <=> Adenosine monophosphate + Phosphoric acid; enzyme: Ectonucleoside triphosphate diphosphohydrolase 5 (ENTPD5); in Endoplasmic Reticulum Membrane
52. Adenosine + Phosphate <=> Ribose 1-phosphate + Adenine; enzyme: Purine nucleoside phosphorylase (PNP); EC 2.4.2.1; in Cytoplasm
53. Water + Adenosine triphosphate + 5'-Phosphoribosyl-N-formylglycinamide + L-Glutamine => L-Glutamic acid + Adenosine diphosphate + Phosphoric acid + Phosphoribosylformylglycineamidine; enzyme: Phosphoribosylformylglycinamidine synthase (PFAS); EC 6.3.5.3; in Cytoplasm
54. 5-Phosphoribosylamine + L-Glutamic acid + Pyrophosphate <=> Water + Phosphoribosyl pyrophosphate + L-Glutamine; enzyme: Amidophosphoribosyltransferase (PPAT); EC 2.4.2.14; in Cytoplasm
55. Adenosine triphosphate + Phosphoribosylformylglycineamidine => Phosphate + Adenosine diphosphate + 5-Aminoimidazole ribonucleotide; enzyme: Trifunctional purine biosynthetic protein adenosine-3 (GART); in Cytosol
56. dGDP + Thioredoxin (TXN) + Water <=> Guanosine diphosphate + Thioredoxin (TXN); enzyme: Ribonucleoside-diphosphate reductase 1 (RRM1, RRM2); EC 1.17.4.1; in Cytosol
57. 2'-Deoxyguanosine 5'-monophosphate + Adenosine triphosphate <=> Adenosine diphosphate + dGDP; enzyme: Guanylate kinase (GUK1); EC 2.7.4.8; in Cytoplasm
58. Adenosine triphosphate + dGDP => dGTP + Adenosine diphosphate; enzyme: Nucleoside diphosphate kinase 6 (NME6); EC 2.7.4.6; in Cytoplasm
59. Deoxyguanosine + Phosphate <=> Deoxyribose 1-phosphate + Guanine; enzyme: Purine nucleoside phosphorylase (PNP); EC 2.4.2.1; in Cytoplasm
60. Water + Inosine triphosphate => IDP + Phosphate; enzyme: Ectonucleoside triphosphate diphosphohydrolase 8 (ENTPD8); EC 3.6.1.5; in Cytoplasm
61. IDP + Adenosine triphosphate <=> Inosine triphosphate + Adenosine diphosphate; enzyme: Nucleoside diphosphate kinase 6 (NME6); EC 2.7.4.6; in Cytoplasm
62. Water + Inosine triphosphate => Inosinic acid + Pyrophosphate; enzyme: Inosine triphosphate pyrophosphatase (ITPA); EC 3.6.1.19; in Cytoplasm
63. IDP + Water => Inosinic acid + Phosphate; enzyme: Ectonucleoside triphosphate diphosphohydrolase 8 (ENTPD8); EC 3.6.1.5; in Cytoplasm
64. 2'-Deoxyguanosine 5'-monophosphate + Water <=> Deoxyguanosine + Phosphate; enzyme: Cytosolic purine 5'-nucleotidase (NT5C2); EC 3.1.3.5; in Cytoplasm
65. Adenosine triphosphate + Deoxyguanosine <=> Adenosine diphosphate + 2'-Deoxyguanosine 5'-monophosphate; enzyme: Deoxyguanosine kinase (DGUOK); EC 2.7.1.113; in Mitochondrion

## Linked pathways
Pentose Phosphate Pathway (SMP0000031) via Phosphoribosyl pyrophosphate

## Proteins
ATPase family AAA domain-containing protein 1 (ATAD1, Q8NBU5); Xanthine dehydrogenase/oxidase (XDH, P47989); Bis(5'-nucleosyl)-tetraphosphatase [asymmetrical] (NUDT2, P50583); Ribonucleoside-diphosphate reductase large subunit (RRM1, P23921); Ribonucleoside-diphosphate reductase subunit M2 (RRM2, P31350); Nucleoside diphosphate kinase 6 (NME6, O75414); ADP-sugar pyrophosphatase (NUDT5, Q9UKK9); Phosphoribosylformylglycinamidine synthase (PFAS, O15067); Adenylosuccinate lyase (ADSL, P30566); Amidophosphoribosyltransferase (PPAT, Q06203); Trifunctional purine biosynthetic protein adenosine-3 (GART, P22102); GMP synthase [glutamine-hydrolyzing] (GMPS, P49915); cAMP and cAMP-inhibited cGMP 3',5'-cyclic phosphodiesterase 10A (PDE10A, Q9Y233); Ribose-phosphate pyrophosphokinase 3 (PRPS1L1, P21108); Adenylate kinase isoenzyme 1 (AK1, P00568); Adenylosuccinate synthetase isozyme 2 (ADSS2, P30520); Inosine-5'-monophosphate dehydrogenase 1 (IMPDH1, P20839); Bifunctional purine biosynthesis protein PURH (ATIC, P31939); Ectonucleoside triphosphate diphosphohydrolase 5 (ENTPD5, O75356); Thioredoxin (TXN, P10599); Multifunctional protein ADE2 (PAICS, P22234); cAMP-specific 3',5'-cyclic phosphodiesterase 4D (PDE4D, Q08499); Guanylate cyclase soluble subunit alpha-2 (GUCY1A2, P33402); Guanylate cyclase soluble subunit beta-1 (GUCY1B1, Q02153); Purine nucleoside phosphorylase (PNP, P00491); Cytosolic purine 5'-nucleotidase (NT5C2, P49902); Adenine phosphoribosyltransferase (APRT, P07741); Inosine triphosphate pyrophosphatase (ITPA, Q9BY32); Hypoxanthine-guanine phosphoribosyltransferase (HPRT1, P00492); Adenosine deaminase (ADA, P00813); Adenylate cyclase type 2 (ADCY2, Q08462); AMP deaminase 1 (AMPD1, P23109); Guanylate kinase (GUK1, Q16774); GMP reductase 1 (GMPR, P36959); Guanine deaminase (GDA, Q9Y2T3); Deoxyguanosine kinase, mitochondrial (DGUOK, Q16854); Ectonucleoside triphosphate diphosphohydrolase 8 (ENTPD8, Q5MY95)

## Metabolites
10-Formyltetrahydrofolate; 2'-Deoxyguanosine 5'-monophosphate; 5'-Phosphoribosyl-N-formylglycinamide; 5-Aminoimidazole ribonucleotide; 5-Aminoimidazole-4-carboxamide; 5-Phosphoribosylamine; 5-amino-1-(5-phospho-D-ribosyl)imidazole-4-carboxylate; AICAR; Adenine; Adenosine; Adenosine diphosphate; Adenosine diphosphate ribose; Adenosine monophosphate; Adenosine triphosphate; Adenylsuccinic acid; Ammonia; Carbon dioxide; D-Ribose 5-phosphate; Deoxyadenosine; Deoxyadenosine monophosphate; Deoxyadenosine triphosphate; Deoxyguanosine; Deoxyinosine; Deoxyribose 1-phosphate; Diguanosine tetraphosphate; Fumaric acid; Glycine; Glycineamideribotide; Guanine; Guanosine; Guanosine 2',3'-cyclic phosphate; Guanosine diphosphate; Guanosine monophosphate; Guanosine triphosphate; Hydrogen peroxide; Hypoxanthine; IDP; Inosine; Inosine triphosphate; Inosinic acid; L-Aspartic acid; L-Glutamic acid; L-Glutamine; NAD; NADH; NADP; NADPH; Oxygen; Phosphate; Phosphoribosyl formamidocarboxamide; Phosphoribosyl pyrophosphate; Phosphoribosylformylglycineamidine; Phosphoric acid; Pyrophosphate; Ribose 1-phosphate; SAICAR; Tetrahydrofolic acid; Uric acid; Water; Xanthine; Xanthosine; Xanthylic acid; cAMP; dADP; dGDP; dGTP

## Summary
Gout, also called Kelley-Seegmiller syndrome, is a condition that is hereditary and causes an excess in the production of uric acid in the body. It is caused by a deficiency of the enzyme hypoxanthine-guanine phosphoribosyltransferase. When working properly, this enzyme works to restore purines. These purines are salvaged from degraded DNA and are used towards purine synthesis. When uric acid builds up as it is being overproduced, needle-like crystals are formed and can provoke sudden attacks of pain in the joints, the big toe and in other places around the body. Unlike Lesch-Nyhan syndrome, this condition does not present neurological conditions and can be treated with medication.

## References
PMID 10657589, PMID 4291947, PMID 9651092, PMID 30441833, PMID 22531138, PMID 7487923, PMID 15164053, PMID 15489334, PMID 10453732